Drug: Zuclopenthixol decanoate
KEGG drug D08692
Also called: Clopixol depot (TN)

Properties
  Formula: C32H43ClN2O2S
  Exact mass: 554.2734
  Mol weight: 555.21

Efficacy
  Antipsychotic, Neuroleptic, Dopamine receptor antagonist

Targets
  DRD1
  DRD2

Pathways of the targets
  Neuroactive ligand-receptor interaction (hsa04080)
  Dopaminergic synapse (hsa04728)

Metabolism
  Enzyme: CYP2D6

Class
  Neuropsychiatric agent
  DG01478  Dopamine antagonist
  Metabolizing enzyme substrate
  DG01644  CYP2D6 substrate

Classification
  Anatomical Therapeutic Chemical (ATC) classification > N NERVOUS SYSTEM > N05 PSYCHOLEPTICS > N05A ANTIPSYCHOTICS > N05AF Thioxanthene derivatives > N05AF05 Zuclopenthixol
  Drug groups > Neuropsychiatric agent > DG01478  Dopamine antagonist > DG00896  Zuclopenthixol
  Drug groups > Metabolizing enzyme substrate > DG01644  CYP2D6 substrate > DG00896  Zuclopenthixol
  Target-based classification of drugs > G Protein-coupled receptors > Rhodopsin family > Dopamine > DRD1
  Target-based classification of drugs > G Protein-coupled receptors > Rhodopsin family > Dopamine > DRD2
  Drug metabolizing enzymes and transporters [br08309.html] > Drug metabolizing enzymes

Comment
  Thioxanthene derivative
  ATC code: N05AF05
  Chemical structure group: DG00896

Cross-references
  CAS: 64053-00-5
  PubChem: 96025375
  LigandBox: D08692
